Reaction: diphosphate + Purine-Ribonucleosides = 5'-Phosphomononucleotide + phosphate
Not balanced or not checked.
Compounds:
- diphosphate (MNXM11; chebi:33019), HO7P2, charge -3, SMILES [H]OP(=O)([O-])OP(=O)([O-])[O-]
- Purine-Ribonucleosides (MNXM730852; seedM:cpd27998), C5H9O4*, charge 0, SMILES [*][C@@H]1O[C@H](CO)[C@@H](O)[C@H]1O
- 5'-Phosphomononucleotide (MNXM737912; seedM:cpd00148), C5H8O7P*, charge -2, SMILES [*][C@@H]1O[C@H](COP(=O)([O-])[O-])[C@@H](O)[C@H]1O
- phosphate (MNXM9; chebi:43474), HO4P, charge -2, SMILES [H]OP(=O)([O-])[O-]

The same reaction in each source database:
- ModelSEED: PPi + Purine-Ribonucleosides = Phosphate + H+ + 5'-Phosphomononucleotide

Names: diphosphate-purine nucleoside kinase
EC numbers: 2.7.1.143 (diphosphate-purine nucleoside kinase)
Source identifiers: ModelSEED rxn41053
MetaNetX MNXR183828
